# Dihydrouridine synthase 4-like (S. cerevisiae), isoform CRA_c (gene PP35, UniProt A4D0R5, HMDBP09232); also called SubName: Protein similar to E.coli yhdg and R. capsulatus nifR3

Organism: Homo sapiens
Type: enzyme
General function: Involved in catalytic activity
Domains: Dus (PF01207)

## Associated metabolites
5,6-Dihydrouridine

## Gene Ontology
Function: purine nucleoside binding; oxidoreductase activity, acting on the ch-ch group of donors; fad or fadh2 binding; oxidoreductase activity; trna dihydrouridine synthase activity; adenyl nucleotide binding; nucleoside binding; catalytic activity; binding
Process: trna metabolic process; trna processing; ncrna metabolic process; rna metabolic process; cellular macromolecule metabolic process; macromolecule metabolic process; oxidation reduction; metabolic process

## References
PMID 12690205, PMID 11181995